Alizapride (INN)
KEGG drug D07102
Also called: Plitican (TN)

## Properties
Formula: C16H21N5O2
Exact mass: 315.1695
Mol weight: 315.37

## Efficacy
Anti-emetic, Dopamine D2 receptor antagonist

## Targets
DRD2

## Pathways of the targets
Neuroactive ligand-receptor interaction (hsa04080)
Dopaminergic synapse (hsa04728)

## Class
Neuropsychiatric agent
DG01478  Dopamine antagonist
DG01474  Dopamine D2-receptor antagonist
Gastrointestinal agent
DG01763  Propulsive
DG01762  Antiemetic
DG01783  Benzamide type antiemetic

## Classification
Anatomical Therapeutic Chemical (ATC) classification > A ALIMENTARY TRACT AND METABOLISM > A03 DRUGS FOR FUNCTIONAL GASTROINTESTINAL DISORDERS > A03F PROPULSIVES > A03FA Propulsives > A03FA05 Alizapride
Drug groups > Neuropsychiatric agent > DG01478  Dopamine antagonist > DG01474  Dopamine D2-receptor antagonist > DG00058  Alizapride
Drug groups > Gastrointestinal agent > DG01763  Propulsive > DG00058  Alizapride
Drug groups > Gastrointestinal agent > DG01762  Antiemetic > DG01783  Benzamide type antiemetic > DG00058  Alizapride
Target-based classification of drugs > G Protein-coupled receptors > Rhodopsin family > Dopamine > DRD2

## Comment
ATC code: A03FA05
Chemical structure group: DG00058

## Cross-references
CAS: 59338-93-1
PubChem: 51091443
LigandBox: D07102
NIKKAJI: J10.911H
